(4R)-hydroxyeicosasphinganine + hexacosanoyl-CoA = N-hexacosanoyl-eicosan-(4R)-hydroxysphinganine + CoA + H(+)
Rhea reaction RHEA:33703

Left side:
- (4R)-hydroxyeicosasphinganine [C20 phytosphingosine(1+)]: CHEBI:64885; formula C20H44NO3, charge 1; SMILES CCCCCCCCCCCCCCCC[C@@H](O)[C@@H](O)[C@@H]([NH3+])CO
- hexacosanoyl-CoA [hexacosanoyl-CoA(4−)]: CHEBI:64868; formula C47H82N7O17P3S, charge -4; SMILES CCCCCCCCCCCCCCCCCCCCCCCCCC(=O)SCCNC(=O)CCNC(=O)[C@H](O)C(C)(C)COP(=O)([O-])OP(=O)([O-])OC[C@H]1O[C@@H](n2cnc3c(N)ncnc32)[C@H](O)[C@@H]1OP(=O)([O-])[O-]
Right side:
- N-hexacosanoyl-eicosan-(4R)-hydroxysphinganine [N-hexacosanoyl-C20-4-hydroxysphinganine]: CHEBI:65074; formula C46H93NO4, charge 0; SMILES CCCCCCCCCCCCCCCCCCCCCCCCCC(=O)N[C@@H](CO)[C@H](O)[C@H](O)CCCCCCCCCCCCCCCC
- CoA [coenzyme A(4−)]: CHEBI:57287; formula C21H32N7O16P3S, charge -4; SMILES CC(C)(COP(=O)([O-])OP(=O)([O-])OC[C@H]1O[C@@H](n2cnc3c(N)ncnc32)[C@H](O)[C@@H]1OP(=O)([O-])[O-])[C@@H](O)C(=O)NCCC(=O)NCCS
- H(+) [hydron]: CHEBI:15378; formula H, charge 1; SMILES [H+]
Reaction SMILES (left to right): CCCCCCCCCCCCCCCC[C@@H](O)[C@@H](O)[C@@H]([NH3+])CO.CCCCCCCCCCCCCCCCCCCCCCCCCC(=O)SCCNC(=O)CCNC(=O)[C@H](O)C(C)(C)COP(=O)([O-])OP(=O)([O-])OC[C@H]1O[C@@H](N2C=NC3=C2N=CN=C3N)[C@H](O)[C@@H]1OP(=O)([O-])[O-]>>CCCCCCCCCCCCCCCCCCCCCCCCCC(=O)N[C@@H](CO)[C@H](O)[C@H](O)CCCCCCCCCCCCCCCC.CC(C)(COP(=O)([O-])OP(=O)([O-])OC[C@H]1O[C@@H](N2C=NC3=C2N=CN=C3N)[C@H](O)[C@@H]1OP(=O)([O-])[O-])[C@@H](O)C(=O)NCCC(=O)NCCS.[H+]
Status: approved, chemically balanced.
Specific form of: (4R)-hydroxyeicosasphinganine + a fatty acyl-CoA = N-acyl-4-hydroxyeicosasphinganine + CoA + H(+) (RHEA:39991); a very long-chain fatty acyl-CoA + a sphingoid base = an N-(very-long-chain fatty acyl)-sphingoid base + CoA + H(+) (RHEA:61480)

Literature: PMID:11387200
